Necroptosis signaling pathwayNecroptosis can be caused by a variety of stimuli, including the ligands of the death receptor, TLRs, IFN receptors, and certain pathogens
Complex roles of necroptosis in cancer . Fang Zhu, et al. J Zhejiang Univ Sci B. 2019 May;20(5):399-413. PMC6568224, F1

Necroptosis signaling pathwayNecroptosis can be caused by a variety of stimuli, including the ligands of the death receptor, TLRs, IFN receptors, and certain pathogens. TNF-α-activated TNFR1 forms Complex I by recruiting RIPK1, TRADD, cIAP1/2, and TRAF2. In Complex I, RIPK1 is ubiquitinated by cIAP1/2 and eventually activates NF-κB signaling pathway. In the presence of Smac mimetic, which leads to the degradation of cIAPs, RIPK1 is disassociated from Complex I and deubiquitinated by CYLD, followed by interacting with FADD and procaspase-8 to form a cytosolic protein complex (Complex II). This complex activates caspase-8 and eventually leads to apoptosis. When caspase-8 activity is inhibited, RIPK1 interacts with RIPK3 to form a protein complex (necrosome) via their respective RHIM domains, leading to activation of both RIPK1 and RIPK3. Activated RIPK3 further phosphorylates MLKL, which forms oligomerization and translocates to the plasma membrane for the execution of necroptosis. The necroptotic cells finally release cellular contents including DAMPs, which act as endogenous danger signals to elicit inflammatory responses. The RHIM-dependent interaction between RIPK3 and RIPK1 is also required for IFNα/β/γ-induced necroptosis. Furthermore, RIPK3 can be activated through interacting with other RHIM-containing proteins such as TRIF, DAI, and the viral protein ICP6. In TLR3 or TLR4-induced necroptosis, TRIF is recruited to RIPK3 through their RHIM domains. During infection of MCMV or influenza A virus, DAI activates RIPK3 to induce necroptosis. In the mouse cells infected with HSV-1/2, binding of ICP6/10 to mouse RIPK3 leads to the activation of RIPK3 and necroptosis. However, in the human natural host cells, ICP6/10 also can interact with human RIPK3, and this association results in the inactivation of RIPK3. Necroptosis can be inhibited by Nec-1 (RIPK1 inhibitor), GSK872 (RIPK3 inhibitor), and NSA (human MLKL inhibitor). Casp: caspase; cIAP1/2: cellular inhibitor of apoptosis 1/2; cFLIP: cellular Fas-associated DD-like interleukin 1β-converting enzyme-inhibitory protein; CYLD: cylindromatosis; DAI: DNA-dependent activator of interferon-regulatory factor; DAMPs: damage-associated molecular patterns; dsRNA: double-stranded RNA; FasL: Fas ligand; FADD: Fas-associating protein with a novel death domain; HSV: herpes simplex virus; IFN: interferon; IFNR: IFN receptor; ICP6: ribonucleotide reductase large subunit; LPS: lipopolysaccharide; MCMV: murine cytomegalovirus; MLKL: mixed lineage kinase domain-like protein; Nec-1: necrostatin-1; NEMO: NF-κB essential modifier; NF-κB: nuclear factor-κB; NSA: necrosulfonamide; RIPK: receptor-interacting protein (RIP) kinase; RHIM: RIP homotypic interaction motif; TLR: Toll-like receptor; TNF-α: tumor necrosis factor-α; TNFR1: TNF receptor 1; TRADD: TNFR1-associated death domain protein; TRAIL: TNF-related apoptosis-inducing ligand; TRAILR: TRAIL receptor; TRAF2: TNFR-associated factor 2; TRIF: Toll/interleukin-1 receptor (TIR)-domain-containing adapter-inducing interferon-β

Automatic matches of the figure's words to Homo sapiens gene names (unchecked): TNF, TLR4, TRADD, TRAF2, RIPK1, CYLD, TLR3, CASP8, MLKL, CASP3, CASP7, RIPK3
